MNXR176294: Rgase B

Reaction: 4-deoxy-4,5-unsaturated alpha-D-galactopyranosyluronate-[rhamnogalacturonan I oligosaccharide] + [rhamnogalacturonan I oligosaccharide]-alpha-L-rhamnose = Rhamnogalacturonans-I + H2O
Not balanced or not checked.
Compounds:
- 4-deoxy-4,5-unsaturated alpha-D-galactopyranosyluronate-[rhamnogalacturonan I oligosaccharide] (MNXM11328; metacycM:Delta-GalA-rhamnogalacturonan), C6H6O6*, charge -1, SMILES [*]O[C@H]1OC(C(=O)[O-])=C[C@H](O)[C@H]1O
- [rhamnogalacturonan I oligosaccharide]-alpha-L-rhamnose (MNXM21563; metacycM:Rhamnogalacturonan-L-Rhamnose), C6H11O5*, charge 0, SMILES [*]O[C@@H]1[C@H](O)[C@@H](O)[C@H](C)O[C@H]1O
- Rhamnogalacturonans-I (MNXM740404; seedM:cpd28101), C24H34O21*2, charge -2, SMILES [*]O[C@@H]1O[C@@H](C)[C@H](O)[C@@H](O)[C@H]1O[C@H]1O[C@H](C(=O)[O-])[C@H](O[C@@H]2O[C@@H](C)[C@H](O)[C@@H](O)[C@H]2O[C@H]2O[C@H](C(=O)[O-])[C@H](O[*])[C@H](O)[C@H]2O)[C@H](O)[C@H]1O
- H2O (WATER; mnx:WATER), H2O, charge 0, SMILES [H]O[H]
EC numbers: 4.2.2.23 (rhamnogalacturonan endolyase)

The same reaction in each source database:
- ModelSEED rxn22499 (Rgase B; RG-lyase; RGL4; RXN-12173.c; Rgl11A; Rgl11Y; RhiE; YesW; alpha-L-rhamnopyranosyl-(1->4)-alpha-D-galactopyranosyluronate endolyase; alpha-L-rhamnopyranosyl-(1->4)-alpha-D-galactopyranosyluronide lyase; rhamnogalacturonan alpha-L-rhamnopyranosyl-(1,4)-alpha-D-galactopyranosyluronide lyase; rhamnogalacturonan endolyase; rhamnogalacturonase B): H2O + Rhamnogalacturonans-I = Delta-GalA-rhamnogalacturonan + Rhamnogalacturonan-L-Rhamnose
- ModelSEED rxn22500 (Rgase B; RG-lyase; RGL4; RXN-12173.e; Rgl11A; Rgl11Y; RhiE; YesW; alpha-L-rhamnopyranosyl-(1->4)-alpha-D-galactopyranosyluronate endolyase; alpha-L-rhamnopyranosyl-(1->4)-alpha-D-galactopyranosyluronide lyase; rhamnogalacturonan alpha-L-rhamnopyranosyl-(1,4)-alpha-D-galactopyranosyluronide lyase; rhamnogalacturonan endolyase; rhamnogalacturonase B): H2O + Rhamnogalacturonans-I = Delta-GalA-rhamnogalacturonan + Rhamnogalacturonan-L-Rhamnose
